Reaction catalysed:
- 3-hydroxyanthranilate + O2 = 6-imino-5-oxocyclohexa-1,3-dienecarboxylate + H2O2
Rhea reactions: 3-hydroxyanthranilate + O2 = 6-imino-5-oxocyclohexa-1,3-dienecarboxylate + H2O2 (RHEA:17245)

This is EC 1.10.3.5, 3-hydroxyanthranilate oxidase.
Other names: 3-hydroxyanthranilic acid oxidase
Class: Oxidoreductases (EC 1.-.-.-) > Acting on diphenols and related substances as donors (EC 1.10.-.-) > With oxygen as acceptor (EC 1.10.3.-)
